EC 1.8.1.9: thioredoxin-disulfide reductase (BRENDA) (part 9 of 22)

Inhibitors (-) (continued):
- 1-chloro-2,4-dinitrobenzene; Rattus norvegicus, Homo sapiens, Haemonchus contortus [Inarrea 2007, Eriksson 2009, Holmgren 2010, Lu 2013]
- 1-chloro-2,4-dinitrobenzene (0.01 mM, irreversible inhibition); Chlorocebus aethiops [Kang 2006]
- 1-chloro-2,4-dinitrobenzene (0.1 mM); Mus musculus [Gray 2007]
- 1-chloro-2,4-dinitrobenzene (TrxR inhibition by 1-chloro-2,4-dinitrobenzene results in generation of reactive oxygen species and subsequent activation of stress-inducible kinases without impairment of the cellular antioxidant status or mitochondrial function); Rattus norvegicus [Seyfried 2007]
- 1-chloro-2,4-dinitrobenzene (i.e. DNCB; irreversible, with NADPH, alkylation of the active site cysteine disulfide, strong increase in oxidation activity of the enzyme against NADPH); Homo sapiens, Bos taurus [Arner 1995, Nordberg 1998]
- 1-chloro-2,4-dinitrobenzene (i.e. DNCB; mitochondrial isoform); Bos taurus [Watabe 1999]
- 1-chloro-2,4-dinitrobenzene (uncompetitive inhibition); Plasmodium berghei [Kapoor 2011]
- 1-Fluoro-2,4-dinitrobenzene (irreversible, with NADPH, alkylation of the active site cysteine disulfide, strong increase in oxidation activity of the enzyme against NADPH); Bos taurus, Homo sapiens [Nordberg 1998]
- 1-methyl-1-propyl-2-imidazolyl disulfide; Bos taurus, Homo sapiens [Du 2009]
- 13-cis-retinoic acid; Homo sapiens [Schallreuter 1989c]
- 15-deoxy-D-12,14-PGJ2 (0.06 mM, IC50: 0.00036 mM); Rattus norvegicus [Cassidy 2006]
- 2,2'-(ethane-1,2-diyl)di(1,2-benzoselenazol-3(2H)-one) (IC50 value for HEK-293T cells 3.4 microg/ml); Escherichia coli [Lu 2013]
- 2,2'-(hexane-1,6-diyl)di(1,2-benzoselenazol-3(2H)-one) (IC50 value for HEK-293T cells 2.5 microg/ml); Escherichia coli [Lu 2013]
- 2-aminothiazolium [trans-tetrachlorobis(2-aminothiazole)ruthenate(III)]; Rattus norvegicus [Mura 2007]
- 2-benzoyloxycinnamaldehyde; Escherichia coli, Homo sapiens, Rattus norvegicus [Chew 2010]
- 2-benzyloxycinnamaldehyde; Homo sapiens, Rattus norvegicus [Chew 2010]
- 2-chloro-1,3-dinitro-5-(trifluoromethyl)benzene (IC50: 0.008 mM); Plasmodium falciparum [Andricopulo 2006]
- 2-chloro-1,3-dinitro-5-(trifluoromethyl)benzene (IC50: 0.1 mM); Homo sapiens [Andricopulo 2006]
- 2-hydroxycinnamaldehyde; Homo sapiens, Rattus norvegicus [Chew 2010]
- 2-hydroxymethyl-5-methoxy-1-methyl-3-[(2,4,6-trifluorophenoxy)methyl]indole-4,7-dione (maximum inhibition is achieved 5 min after addition of 0.003 mM); Homo sapiens, Rattus norvegicus [Yan 2009]
- 2-hydroxymethyl-5-methoxy-1-methyl-3-[(4-nitrophenoxy)methyl]indole-4,7-dione; Homo sapiens, Rattus norvegicus [Yan 2009]
- 2-hydroxymethyl-6-methoxy-1-methyl-3-[(4-nitrophenoxy)methyl]indole-4,7-dione; Homo sapiens, Rattus norvegicus [Yan 2009]
- 2-pentoxycinnamaldehyde; Homo sapiens, Rattus norvegicus [Chew 2010]
- 3,4-estronequinone (0.032 mM, IC50: 0.02 mM); Rattus norvegicus [Cassidy 2006]
- 3-(4-[[2-(1-hydroxy-4-oxocyclohexa-2,5-dien-1-yl)-1H-indol-1-yl]sulfonyl]phenyl)propanoic acid; Rattus norvegicus [Chew 2008]
- 3-(4-[[6-fluoro-2-(1-hydroxy-4-oxocyclohexa-2,5-dien-1-yl)-1H-indol-1-yl]sulfonyl]phenyl)propanoic acid; Rattus norvegicus [Chew 2008]
- 3-Bromopropionate; Homo sapiens [Tamura 1996]
- 4,5-dinitro-1,3-benzodioxole (IC50: 0.01 mM); Plasmodium falciparum [Andricopulo 2006]
- 4,5-dinitro-1,3-benzodioxole (IC50: 0.08 mM); Homo sapiens [Andricopulo 2006]
- 4,6-dinitro-2,1,3-benzothiadiazole (IC50: 0.002 mM); Homo sapiens [Andricopulo 2006]
- 4,6-dinitro-2,1,3-benzothiadiazole (IC50: 0.01 mM); Plasmodium falciparum [Andricopulo 2006]
- 4-(1,3-benzothiazol-2-yl)-4-hydroxycyclohexa-2,5-dien-1-one; Rattus norvegicus [Chew 2008]
- 4-(1,3-benzoxazol-2-yl)-4-hydroxycyclohexa-2,5-dien-1-one; Rattus norvegicus [Chew 2008]
- 4-(1-benzothien-2-yl)-4-hydroxycyclohexa-2,5-dien-1-one; Rattus norvegicus [Chew 2008]
- 4-(5-fluoro-1,3-benzothiazol-2-yl)-4-hydroxycyclohexa-2,5-dien-1-one; Rattus norvegicus [Chew 2008]
- 4-[6-fluoro-1-(phenylsulfonyl)-1H-indol-2-yl]-4-hydroxycyclohexa-2,5-dien-1-one; Rattus norvegicus [Chew 2008]
- 4-azobenzene sulfonic acid (63% residual activity at 5 mM); Deinococcus radiophilus [Seo 2010]
- 4-hydroxy-2-nonenal (0.005-0.025 mM, IC50: 0.0038 mM, irreversible inhibition; 0.05 mM, remarkable lost inhibition); Rattus norvegicus [Fang 2006]
- 4-hydroxy-4-[1-(phenylsulfonyl)-1H-indol-2-yl]cyclohexa-2,5-dien-1-one; Rattus norvegicus [Chew 2008]
- 4-hydroxynonenal (0.06 mM, IC50: 0.012 mM); Rattus norvegicus [Cassidy 2006]
- 4-nitro-2,1,3-benzothiadiazole (IC50: 0.002 mM); Plasmodium falciparum [Andricopulo 2006]
- 4-nitro-2,1,3-benzothiadiazole (IC50: 0.05 mM); Homo sapiens [Andricopulo 2006]
- 4-Vinylpyridine (irreversible); Bos taurus, Homo sapiens [Nordberg 1998]
- 5,5'-dithiobis(2-nitrobenzoate) (above 0.1 mM); Homo sapiens [Lik-Shing Tsang 1981]
- 5-fluoro-2-hydroxycinnamaldehyde; Escherichia coli, Homo sapiens, Rattus norvegicus [Chew 2010]
- 5-methoxy-1,2-dimethyl-3-[1-oxo-2-(2,4,6-trifluorophenyl)ethyl]indole-4,7-dione; Homo sapiens, Rattus norvegicus [Yan 2009]
- 5-methoxy-1-methyl-3-[(2,4,6-trifluorophenoxy)methyl]indole-4,7-dione; Homo sapiens, Rattus norvegicus [Yan 2009]
- 5-methoxy-1-methyl-3-[(4-nitrophenoxy)methyl]indole-4,7-dione; Homo sapiens, Rattus norvegicus [Yan 2009]
- 5-nitro-1,3-benzodioxole (0.1 mM, 10% inhibition); Plasmodium falciparum [Andricopulo 2006]
- 5-nitro-1,3-benzodioxole (IC50: 0.2 mM); Homo sapiens [Andricopulo 2006]
- 5-nitro-2,1,3-benzothiadiazole (IC50: 0.01 mM); Plasmodium falciparum [Andricopulo 2006]
- 5-nitro-2,1,3-benzothiadiazole (IC50: 0.09 mM); Homo sapiens [Andricopulo 2006]
- 6,7-dinitroquinoxaline (IC50: 0.002 mM); Plasmodium falciparum [Andricopulo 2006]
- 6,7-dinitroquinoxaline (IC50: 0.14 mM); Homo sapiens [Andricopulo 2006]
- 6-methoxy-1-methyl-3-[(2,4,6-trifluorophenoxy)methyl]indole-4,7-dione; Homo sapiens, Rattus norvegicus [Yan 2009]
- 6-methoxy-1-methyl-3-[(4-nitrophenoxy)methyl]indole-4,7-dione; Homo sapiens, Rattus norvegicus [Yan 2009]
- 6-nitroquinoxaline (IC50: 0.04 mM); Plasmodium falciparum [Andricopulo 2006]
- 6-nitroquinoxaline (IC50: 0.2 mM); Homo sapiens [Andricopulo 2006]
- [(iPr2Im)2Au]Cl (mainly inhibits isoform TrxR2, about 30% residual activity after 8 h at 0.005 mM or 0.05 mM); Homo sapiens [Rackham 2011]
- [Au(d2pype)2]Cl (mainly inhibits isoform TrxR1, about 30% residual activity after 8 h at 0.005 mM, about 10% residual activity after 8 h at 0.05 mM); Homo sapiens [Rackham 2011]
- [Au(d2pypp)2]Cl (about 30% residual activity after 8 h at 0.005 mM, about 10% residual activity after 8 h at 0.05 mM); Homo sapiens [Rackham 2011]
- [Pt(2,2'-bipyridine)(ethylenediamine)]Cl2 (the platinum(II) complex acts as an inhibitor by binding with the active site of the enzyme); Thermus thermophilus [Kato 2005]
- Ag+ (enzyme activity is moderately reduced (50%) by 1 mM); Deinococcus radiophilus [Seo 2010]
- Ag+ (noncompetitive); Meleagris gallopavo [Temel 2017]
- Ag+ (silver ions bind to the active sites of thioredoxin reductase with dissociation constants of 0.0014 mM and stoichiometries of 1 Ag+ ion per protein); Staphylococcus aureus [Liao 2017]
- allyl isothiocyanate (0.0205 mM, 50% inhibition after 30 min preincubation in assay with 5,5'-dithiobis(2-nitrobenzoic acid) as substrate); Homo sapiens [Hu 2007]
- aloe emodin; Rattus norvegicus [Sorrentino 2011]
- aloin A; Rattus norvegicus [Sorrentino 2011]
- anthrone; Rattus norvegicus [Sorrentino 2011]
- arsenic trioxide (irreversible. Both the N-terminal redox-active dithiol and the C-terminal selenothiol-active site of reduced TrxR may participate in the reaction with the inhibitor. The inhibition of MCF-7 cell growth by arsenic trioxide is correlated with irreversible inactivation of thioredoxin reductase, which subsequently led to thioredoxin oxidation); Homo sapiens [Lu 2007]
- arsenite; Daucus carota, Allochromatium vinosum, Rattus norvegicus, Escherichia coli, Homo sapiens [Johnson 1987, Johnson 1984, Luthman 1982, Moore 1964, Tamura 1996]
- auranofin; Homo sapiens, Taenia crassiceps, Saccharolobus solfataricus, Rattus norvegicus, Haemonchus contortus [Gromer 2002, Rendon 2004, Ruocco 2004, Inarrea 2007, Eriksson 2009, Vergara 2010, Hudson 2010]
- auranofin (15 nM, complete inhibition); Haemonchus contortus [Lu 2013]
- auranofin (5-10 nM, 50% inhibition, complete inhibition above 15 nM); Rattus norvegicus [Omata 2006]
- auranofin (about 10% residual activity at 400 nM in the presence of NADPH, less than 5% residual activity at 400 nM for 5,5'-dithiobis(2-nitrobenzoic acid) reduction, about 80% residual activity at 400 nM for juglone reduction); Homo sapiens, Rattus norvegicus [Prast-Nielsen 2010]
- auranofin (efficient inhibition, about 20% residual activity after 8 h at 0.005 mM, about 7% residual activity after 8 h at 0.05 mM); Homo sapiens [Rackham 2011]
- auranofin (inhibition of thioredoxin reductase by auranofin induces apoptosis in cisplatin-resistant human ovarian cancer cells); Homo sapiens [Marzano 2007]
- auranofin (protects cerebellar granular neurons from the action of different doses of tetanus neurotoxin, about 1 microM auranofinF confers a full protection against tetnus neurotoxin intoxication. Auranofin protects cerebellar granular neurons from the cleavage of VAMP-2 induced by botulinum neurotoxi B and the cleavage of syntaxin 1A induced by botulinum neurotoxin C); Rattus norvegicus [Pirazzini 2013]
- aurothioglucose (0.02 mM); Homo sapiens [Karunasinghe 2006]
- aurothioglucose (IC50: 120 nM); Fasciola hepatica [Maggioli 2004]
- aurothioglucose (about 90% residual activity after 8 h at 0.005 mM, about 80% residual activity after 8 h at 0.05 mM); Homo sapiens [Rackham 2011]
- azelaic acid; Saccharolobus solfataricus [Ruocco 2004]
- Benzyl isothiocyanate (0.0033 mM, 50% inhibition after 30 min preincubation in assay with 5,5'-dithiobis(2-nitrobenzoic acid) as substrate); Homo sapiens [Hu 2007]
- bis-demethoxy curcumin; Rattus norvegicus [Singh 2009]
- Ca2+; Escherichia coli, Homo sapiens, Bos taurus [Schallreuter 1989b, Schallreuter 1988, Watabe 1999]
- Ca2+ (non-reversible by EDTA); Homo sapiens [Schallreuter 1989a]
- calveolin (overexpression of caveolin 1 inhibits TrxR activity by about 50% whereas a lack of caveolin 1 activates TrxR, both in vitro and in vivo); Homo sapiens, Mus musculus [Volonte 2009]
- Cd2+ (enzyme activity is drastically reduced (70%) by 1 mM); Deinococcus radiophilus [Seo 2010]
- Cd2+ (noncompetitive); Meleagris gallopavo [Temel 2017]
- CdCl2; Escherichia coli [Moore 1964]
- chaetocin (competitive inhibitor with anticancer effects, complete inhibition at 0.015 mM); Homo sapiens [Tibodeau 2009]
- chloro[N(4)-ortho-chlorophenyl-2-acetylpyridinethiosemicarbazonato]gold(III)dichloroaurate(I) (in addition, the complex is highly cytotoxic to MCF-7 and HT29 cells); Rattus norvegicus [Parrilha 2014]
- chrysophanol; Rattus norvegicus [Sorrentino 2011]
- cisplatin; Homo sapiens, Rattus norvegicus [Eriksson 2009, Vergara 2010, Lo 2009]
- cisplatin (about 40% residual activity after 8 h at 0.005 mM or 0.05 mM); Homo sapiens [Rackham 2011]
- cisplatin (at pharmacological doses inhibits TrxR activity in both ascitic hepatoma 22 cells and kidney, leading to suppression of H22 cells proliferation along with nephrotoxicity. Amifostine, a clinical used cytoprotective agent, protected against CDDP-induced TrxR inactivation in kidney but not in H22 cells); Mus musculus [Zhang 2008a]
- cisplatin (complete inhibition after 1 h at 0.5 mM); Rattus norvegicus [Cheng 2009]
- cisplatin (heat shock protein 27 protects L929 cells from cisplatin-induced apoptosis by enhancing Akt activation and abating suppression of thioredoxin reductase activity); Mus musculus [Zhang 2007]
- cisplatin (i.e. cis-diamminedichloroplatinum(II), about 3% residual activity at 400 nM in the presence of NADPH, about 10% residual activity at 400 nM for 5,5'-dithiobis(2-nitrobenzoic acid) reduction, about 90% residual activity at 400 nM for juglone reduction); Homo sapiens, Rattus norvegicus [Prast-Nielsen 2010]
- Cr6+ (hexavalent chromium causes pronounced inhibition of TrxR, the inhibition of TrxR is not reversed by removal of residual Cr6+ or by NADPH. In cells treated with 0.025 or 0.050 mM Cr6+ for 90 min, TrxR activity is inhibited by 71 and 77%, respectively, while after 180 min of the same treatments, TrxR is inhibited by 97 and 85%, respectively); Homo sapiens [Myers 2009]
- Cu2+; Entamoeba histolytica [Arias 2012]
- Cu2+ (competitive); Meleagris gallopavo [Temel 2017]
- Cu2+ (enzyme activity is drastically reduced (70%) by 1 mM); Deinococcus radiophilus [Seo 2010]
- Cu2+ (strong inhibition); Bos taurus [Watabe 1999]
- curcumin; Sus scrofa, Bos taurus, Homo sapiens, Rattus norvegicus, Haemonchus contortus [Liu 2008, Du 2009, Holmgren 2010, Hudson 2010]
- curcumin (IC50: 0.0036 mM); Rattus norvegicus [Fang 2006]
- curcumin (irreversible inhibition); Rattus norvegicus [Singh 2009]
- cyclophosphamide (250 mg/kg reduces activity reversibly to 25% at 3h after treatment); Mus musculus [Wang 2007]
- demethoxy curcumin; Rattus norvegicus [Singh 2009]
- diallyl disulfide (0.38 mM, 50% inhibition after 30 min preincubation in assay with 5,5'-dithiobis(2-nitrobenzoic acid) as substrate); Homo sapiens [Hu 2007]
- dichloro[N(4)-ortho-chlorophenyl-2-acetylpyridinethiosemicarbazonato]antimony(III) (in addition, the complex is highly cytotoxic to MCF-7 and HT29 cells); Rattus norvegicus [Parrilha 2014]
- diphenylene iodonium (IC50: 0.001 mM); Mus musculus [Gray 2007]
- ebselen (competitive, inhibitor reacts with the active site dithiol); Escherichia coli [Lu 2013]
- ebselen (reversible competitive inhibitor of the enzyme from Escherichia coli. Ebselen can form a stable selenosulfide bond with the attacking cysteine in Escherichia coli thioredoxin reductase which cannot easily be resolved by the other cysteine in the active site. The binding blocks the electron transfer from Escherichia coli TrxR to Trx, and ultimately to the downstream substrates of thioredoxin. Ebselen is an excellent substrate for mammalian thioredoxin system); Escherichia coli [Ren 2018]
- ES936 (i.e. 5-methoxy-1,2-dimethyl-3-[(4-nitrophenoxy)methyl]indole-4,7-dione, potent inhibitor); Homo sapiens, Rattus norvegicus [Yan 2009]
- Fe2+ (strong inhibition); Bos taurus [Watabe 1999]
- Fe3+ (competitive); Meleagris gallopavo [Temel 2017]
- frangulin A; Rattus norvegicus [Sorrentino 2011]
- Glyoxal (93% residual activity at 5 mM); Deinococcus radiophilus [Seo 2010]
- gold (potent inhibitor, the inhibition of TrxR1 by the metal compound is not markedly influenced by the presence of EDTA); Homo sapiens, Rattus norvegicus [Prast-Nielsen 2010]
- gold acetate (500 nM, 50% inhibition); Rattus norvegicus [Omata 2006]
- gold sodium thiomalate (500 nM, 50% inhibition); Rattus norvegicus [Omata 2006]
- Hg2+; Rattus norvegicus, Bos taurus, Homo sapiens [Reyes 2008, Du 2009]
- Hg2+ (enzyme activity is drastically reduced (70%) by 1 mM); Deinococcus radiophilus [Seo 2010]
- Hg2+ (in the presence of NADPH, a ratio of 2 HgCl2 molecules to 1 TrxR dimer leads to a virtually inactive enzyme. On treatment with 0.005 mM selenite and NADPH, TrxR inactivated by HgCl2 displays almost full recovery of activity); Homo sapiens, Rattus norvegicus [Carvalho 2011]
- Hg2+ (potently inhibits (at concentrations of 5-50 nM) TrxR1 activity in both cell-free and intracellular assays); Homo sapiens [Reyes 2008]
- hypericin; Rattus norvegicus [Sorrentino 2011]
- ifosfamide (inhibition of thioredoxin reductase activity in malignant cells by ifosfamide is highly associated with its anticancer effect and the mechanism of ifosfamide systemic toxicity may be related to multi-organ inhibition of thioredoxin reductase activity); Mus musculus [Wang 2008]
- iodacetamide; Mycobacterium leprae [Wang 1998]
- Iodine (86% residual activity at 5 mM); Deinococcus radiophilus [Seo 2010]
- iodoacetate; Homo sapiens [Tamura 1996]
- iodoacetate (irreversible); Bos taurus, Homo sapiens [Nordberg 1998]
- juglone; Homo sapiens, Rattus norvegicus [Eriksson 2009]
- K2PdCl4 (strong and irreversible inhibition, about 30% residual activity at 400 nM in the presence of NADPH, less than 10% residual activity at 400 nM for 5,5'-dithiobis(2-nitrobenzoic acid) reduction, about 90% residual activity at 400 nM for juglone reduction); Homo sapiens, Rattus norvegicus [Prast-Nielsen 2010]
- K2PdCl6 (irreversible inhibition); Homo sapiens, Rattus norvegicus [Prast-Nielsen 2010]
- K2PtCl4 (irreversible inhibition, about 5% residual activity at 400 nM in the presence of NADPH, complete inhibition of 5,5'-dithiobis(2-nitrobenzoic acid) reduction at 400 nM, about 90% residual activity at 400 nM for juglone reduction); Homo sapiens, Rattus norvegicus [Prast-Nielsen 2010]
- K2PtCl6 (irreversible inhibition); Homo sapiens, Rattus norvegicus [Prast-Nielsen 2010]
- KAuCl4 (irreversible inhibition, about 10% residual activity at 400 nM in the presence of NADPH, less than 5% residual activity at 400 nM for 5,5'-dithiobis(2-nitrobenzoic acid) reduction, about 70% residual activity at 400 nM for juglone reduction); Homo sapiens, Rattus norvegicus [Prast-Nielsen 2010]
- leukotriene A4 methyl ester (0.06 mM, IC50: 0.513 mM); Rattus norvegicus [Cassidy 2006]
- menadione; Homo sapiens, Rattus norvegicus [Eriksson 2009]
- methylmercury (a single administration of methylmercury (1, 5, and 10 mg/kg) causes a marked inhibition of kidney TrxR activity, while significant inhibition is observed in the liver 24 h after exposure to 5 and 10 mg/kg. In the brain, methylmercury does not inhibit TrxR activity. Methylmercury can bind to selenocysteine residues present in the catalytic site of TrxR, in turn causing enzyme inhibition that can compromise the redox state of cells); Mus musculus [Wagner 2010]
- methylmercury (in the case of methylmercury, a ratio of 16 molecules per dimer leads to a virtually inactive enzyme); Homo sapiens, Rattus norvegicus [Carvalho 2011]
- metronidazole (metronidazole-modified recombinant enzyme displays considerably reduced thioredoxin reductase activity. By reducing metronidazole, the enzyme renders itself and associated thiol-containing proteins vulnerable to adduct formation); Entamoeba histolytica [Leitsch 2007]
- Mg2+ (slightly); Bos taurus [Watabe 1999]
- Mn2+ (strong inhibition); Bos taurus [Watabe 1999]
- myricetin (0.05 mM, strong inhibitory effect, IC50: 0.62 mM); Rattus norvegicus [Lu 2006]
- N-ethylmaleimide (46% residual activity at 5 mM); Deinococcus radiophilus [Seo 2010]
- N-ethylmaleimide (reaction only with the reduced enzyme); Escherichia coli [O'Donnell 1985]
- NAD+ (NAD+ acts as poor competitive inhibitor respect to both NADPH and NADH); Entamoeba histolytica [Arias 2012]
- NADP+ (better competitive inhibitor than NAD+); Entamoeba histolytica [Arias 2012]
- NADP+ (product inhibition); Escherichia coli [Williams 1976]
- oxaliplatin; Homo sapiens, Rattus norvegicus [Eriksson 2009]
- p-chloromercuribenzoate (with NADPH); Saccharomyces cerevisiae [Speranza 1973]
- p-mercuribenzoate; Escherichia coli [Moore 1964]
- palladium (potent inhibitor, the inhibition of TrxR1 by the metal compound is not markedly influenced by the presence of EDTA); Homo sapiens, Rattus norvegicus [Prast-Nielsen 2010]
- palmarumycin CP1 (0.001 mM, the naphthoquinone spiroketal fungal metabolite palmarumycin CP1 is a potent inhibitor of thioredoxin reductase-1, IC50: 0.00035 mM); Homo sapiens [Powis 2006]
- palmitoyl-CoA (covalent inhibition of TrxR1/hTrx1 by palmitoyl-CoA. The palmitoyl-CoA/TrxR1 reaction is NADPH-dependent and produces palmitoylated TrxR1 at an active site selenocysteine residue); Homo sapiens [Qin 2015]
- phenethyl isothiocyanate (0.075 mM, 50% inhibition after 30 min preincubation in assay with 5,5'-dithiobis(2-nitrobenzoic acid) as substrate); Homo sapiens [Hu 2007]
- phenyl mercuric acetate (stabilizes enzyme in one of two possible conformations); Escherichia coli [Van den Berg 2001]
- physcion; Rattus norvegicus [Sorrentino 2011]
- platinum (the inhibition of TrxR1 by the metal compound is not markedly influenced by the presence of EDTA); Homo sapiens, Rattus norvegicus [Prast-Nielsen 2010]
- Prostaglandin A2 (0.06 mM, IC50: 0.068 mM); Rattus norvegicus [Cassidy 2006]

References:
[Williams 1976] Williams, C.H. Flavin-containing dehydrogenases (1976), The Enzymes, 3rd Ed. (Boyer, P. D. , ed. ), 13, 89-173.
[Schallreuter 1989a] Schallreuter, K.U.; Wood, J.M. Calcium regulates thioredoxin reductase in human metastatic melanoma (1989), Biochim. Biophys. Acta, 997, 242-247.
[Schallreuter 1989b] Schallreuter, K.U.; Pittelkow, M.R.; Wood, J.M. EF-Hands calcium binding regulates the thioredoxin reductase/thioredoxin electron transfer in human keratinocytes (1989), Biochem. Biophys. Res. Commun., 162, 1311-1316.
[Schallreuter 1989c] Schallreuter, K.U.; Wood, J.M. The stereospecific suicide inhibition of human melanoma thioredoxin reductase by 13-cis-retinoic acid (1989), Biochem. Biophys. Res. Commun., 160, 573-579.
[Schallreuter 1988] Schallreuter, K.U.; Wood, J.M. The activity and purification of membrane-associated thioredoxin reductase from human metastatic melanotic melanoma (1988), Biochim. Biophys. Acta, 967, 103-109.
[Johnson 1987] Johnson, T.C.; Cao, R.Q.; Kung, J.E.; Buchanan, B.B. Thioredoxin and NADP-thioredoxin reductase from cultured carrot cells (1987), Planta, 171, 321-331.
[O'Donnell 1985] O'Donnell, M.E.; Williams, C.H. Reaction of both active site thiols of reduced thioredoxin reductase with N-ethylmaleimide (1985), Biochemistry, 24, 7617-7621.
[Johnson 1984] Johnson, T.C.; Crawford, N.A.; Buchanan, B.B. Thioredoxin system of the photosynthetic anaerobe Chromatium vinosum (1984), J. Bacteriol., 158, 1061-1069.
[Luthman 1982] Luthman, M.; Holmgren, A. Rat liver thioredoxin and thioredoxin reductase: purification and characterization (1982), Biochemistry, 21, 6628-6633.
[Lik-Shing Tsang 1981] Lik-Shing Tsang, M.; Weatherbee, J.A. Thioredoxin, glutaredoxin, and thioredoxin reductase from cultured HeLa cells (1981), Proc. Natl. Acad. Sci. USA, 78, 7478-7482.
[Speranza 1973] Speranza, M.L.; Ronchi, S.; Minchiotti, L. Purification and characterization of yeast thioredoxin reductase (1973), Biochim. Biophys. Acta, 327, 274-281.
[Moore 1964] Moore, E.C.; Reichard, P.; Thelander, L. Enzymatic synthesis of desoxyribonucleotides. V. Purification and properties of thioredoxin reductase from Escherichia coli B (1964), J. Biol. Chem., 239, 3445-3452.
[Tamura 1996] Tamura, T.; Stadtman, T.C. A new selenoprotein from human lung adenocarcinoma cells: purification, properties, and thioredoxin reductase activity (1996), Proc. Natl. Acad. Sci. USA, 93, 1006-1011.
[Arner 1995] Arner, E.S.J.; Bjoernstedt, M.; Holmgren, A. 1-Chloro-2,4-dinitrobenzene is an irreversible inhibitor of human thioredoxin reductase. Loss of thioredoxin disulfide reductase activity is accompanied by a large increase in NADPH oxidase activity (1995), J. Biol. Chem., 270, 3479-3482.
[Nordberg 1998] Nordberg, J.; Zhong, L.; Holmgren, A.; Arner, E.S.J. Mammalian thioredoxin reductase is irreversibly inhibited by dinitrohalobenzenes by alkylation of both the redox active selenocysteine and its neighboring cysteine residue (1998), J. Biol. Chem., 273, 10835-10842.
[Gromer 2002] Gromer, S.; Gross, J.H. Methylseleninate is a substrate rather than an inhibitor of mammalian thioredoxin reductase: implications for the antitumor effects of selenium (2002), J. Biol. Chem., 277, 9701-9706.
[Van den Berg 2001] Van den Berg, P.A.W.; Mulrooney, S.B.; Gobets, B.; van Stokkum, I.H.M.; van Hoek, A.; Williams, C.H., Jr.; Visser, A.J.W.G. Exploring the conformational equilibrium of E. coli thioredoxin reductase: characterization of two catalytically important states by ultrafast flavin fluorescence spectroscopy (2001), Protein Sci., 10, 2037-2049.
[Watabe 1999] Watabe, S.; Makino, Y.; Ogawa, K.; Hiroi, T.; Yamamoto, Y.; Takahashi, S.Y. Mitochondrial thioredoxin reductase in bovine adrenal cortex its purification, properties, nucleotide/amino acid sequences, and identification of selenocysteine (1999), Eur. J. Biochem., 264, 74-84.
[Wang 1998] Wang, P.F.; Marcinkeviciene, J.; Williams, C.H., Jr.; Blanchard, J.S. Thioredoxin Reductase-Thioredoxin Fusion Enzyme from Mycobacterium leprae: Comparison with the Separately Expressed Thioredoxin Reductase (1998), Biochemistry, 37, 16378-16389.
[Maggioli 2004] Maggioli, G.; Piacenza, L.; Carambula, B.; Carmona, C. Purification, characterization, and immunolocalization of a thioredoxin reductase from adult (2004), J. Parasitol., 90, 205-211.
[Rendon 2004] Rendon, J.L.; del Arenal, I.P.; Guevara-Flores, A.; Uribe, A.; Plancarte, A.; Mendoza-Hernandez, G. Purification, characterization and kinetic properties of the multifunctional thioredoxin-glutathione reductase from Taenia crassiceps metacestode (cysticerci) (2004), Mol. Biochem. Parasitol., 133, 61-69.
[Andricopulo 2006] Andricopulo, A.D.; Akoachere, M.B.; Krogh, R.; Nickel, C.; McLeish, M.J.; Kenyon, G.L.; Arscott, L.D.; Williams, C.H.; Davioud-Charvet, E.; Becker, K. Specific inhibitors of Plasmodium falciparum thioredoxin reductase as potential antimalarial agents (2006), Bioorg. Med. Chem. Lett., 16, 2283-2292.
[Lu 2006] Lu, J.; Papp, L.V.; Fang, J.; Rodriguez-Nieto, S.; Zhivotovsky, B.; Holmgren, A. Inhibition of Mammalian thioredoxin reductase by some flavonoids: implications for myricetin and quercetin anticancer activity (2006), Cancer Res., 66, 4410-4418.
[Cassidy 2006] Cassidy, P.B.; Edes, K.; Nelson, C.C.; Parsawar, K.; Fitzpatrick, F.A.; Moos, P.J. Thioredoxin reductase is required for the inactivation of tumor suppressor p53 and for apoptosis induced by endogenous electrophiles (2006), Carcinogenesis, 27, 2538-2549.
[Kato 2005] Kato, M.; Yamamoto, H.; Okamura, T.A.; Maoka, N.; Masui, R.; Kuramitsu, S.; Ueyama, N. Inhibition of Thermus thermophilus HB8 thioredoxin activity by platinum(II) (2005), Dalton Trans., 2005, 1023-1026.
[Fang 2006] Fang, J.; Holmgren, A. Inhibition of thioredoxin and thioredoxin reductase by 4-hydroxy-2-nonenal in vitro and in vivo (2006), J. Am. Chem. Soc., 128, 1879-1885.
[Gray 2007] Gray, J.P.; Heck, D.E.; Mishin, V.; Smith, P.J.; Hong, J.Y.; Thiruchelvam, M.; Cory-Slechta, D.A.; Laskin, D.L.; Laskin, J.D. Paraquat increases cyanide-insensitive respiration in murine lung epithelial cells by activating an NAD(P)H: paraquat oxidoreductase: Identification of the enzyme as thioredoxin reductase (2007), J. Biol. Chem., 282, 7939-7949.
[Karunasinghe 2006] Karunasinghe, N.; Ferguson, L.R.; Tuckey, J.; Masters, J. Hemolysate thioredoxin reductase and glutathione peroxidase activities correlate with serum selenium in a group of New Zealand men at high prostate cancer risk (2006), J. Nutr., 136, 2232-2235.
[Powis 2006] Powis, G.; Wipf, P.; Lynch, S.M.; Birmingham, A.; Kirkpatrick, D.L. Molecular pharmacology and antitumor activity of palmarumycin-based inhibitors of thioredoxin reductase (2006), Mol. Cancer Ther., 5, 630-636.
[Kang 2006] Kang, H.J.; Hong, S.M.; Kim, B.C.; Park, E.H.; Ahn, K.; Lim, C.J. Effects of heterologous expression of thioredoxin reductase on the level of reactive oxygen species in COS-7 cells (2006), Mol. Cell, 22, 113-118.
[Wang 2007] Wang, X.; Zhang, J.; Xu, T. Cyclophosphamide as a potent inhibitor of tumor thioredoxin reductase in vivo (2007), Toxicol. Appl. Pharmacol., 218, 88-95.
[Omata 2006] Omata, Y.; Folan, M.; Shaw, M.; Messer, R.L.; Lockwood, P.E.; Hobbs, D.; Bouillaguet, S.; Sano, H.; Lewis, J.B.; Wataha, J.C. Sublethal concentrations of diverse gold compounds inhibit mammalian cytosolic thioredoxin reductase (TrxR1) (2006), Toxicol. In Vitro, 20, 882-890.
[Ruocco 2004] Ruocco, M.R.; Ruggiero, A.; Masullo, L.; Arcari, P.; Masullo, M. A 35 kDa NAD(P)H oxidase previously isolated from the archaeon Sulfolobus solfataricus is instead a thioredoxin reductase. (2004), Biochimie, 86, 883-892.
[Seyfried 2007] Seyfried, J.; Wuellner, U. Inhibition of thioredoxin reductase induces apoptosis in neuronal cell lines: role of glutathione and the MKK4/JNK pathway (2007), Biochem. Biophys. Res. Commun., 359, 759-764.
[Inarrea 2007] Inarrea, P.; Moini, H.; Han, D.; Rettori, D.; Aguilo, I.; Alava, M.A.; Iturralde, M.; Cadenas, E. Mitochondrial respiratory chain and thioredoxin reductase regulate intermembrane Cu,Zn-superoxide dismutase activity: implications for mitochondrial energy metabolism and apoptosis (2007), Biochem. J., 405, 173-179.
[Hu 2007] Hu, Y.; Urig, S.; Koncarevic, S.; Wu, X.; Fischer, M.; Rahlfs, S.; Mersch-Sundermann, V.; Becker, K. Glutathione- and thioredoxin-related enzymes are modulated by sulfur-containing chemopreventive agents (2007), Biol. Chem., 388, 1069-1081.
[Liu 2008] Liu, Z.; Du, Z.Y.; Huang, Z.S.; Lee, K.S.; Gu, L.Q. Inhibition of thioredoxin reductase by curcumin analogs (2008), Biosci. Biotechnol. Biochem., 72, 2214-2218.
[Zhang 2008a] Zhang, J.; Wang, X.; Lu, H. Amifostine increases cure rate of cisplatin on ascites hepatoma 22 via selectively protecting renal thioredoxin reductase (2008), Cancer Lett., 260, 127-136.
[Zhang 2007] Zhang, Y.; Shen, X. Heat shock protein 27 protects L929 cells from cisplatin-induced apoptosis by enhancing Akt activation and abating suppression of thioredoxin reductase activity (2007), Clin. Cancer Res., 13, 2855-2864.
[Wang 2008] Wang, X.; Zhang, J.; Xu, T. Thioredoxin reductase inactivation as a pivotal mechanism of ifosfamide in cancer therapy (2008), Eur. J. Pharmacol., 579, 66-73.
[Chew 2008] Chew, E.H.; Lu, J.; Bradshaw, T.D.; Holmgren, A. Thioredoxin reductase inhibition by antitumor quinols: a quinol pharmacophore effect correlating to antiproliferative activity (2008), FASEB J., 22, 2072-2083.
[Marzano 2007] Marzano, C.; Gandin, V.; Folda, A.; Scutari, G.; Bindoli, A.; Rigobello, M.P. Inhibition of thioredoxin reductase by auranofin induces apoptosis in cisplatin-resistant human ovarian cancer cells (2007), Free Radic. Biol. Med., 42, 872-881.
[Mura 2007] Mura, P.; Camalli, M.; Bindoli, A.; Sorrentino, F.; Casini, A.; Gabbiani, C.; Corsini, M.; Zanello, P.; Rigobello, M.P.; Messori, L. Activity of rat cytosolic thioredoxin reductase is strongly decreased by trans-[bis(2-amino-5-methylthiazole)tetrachlororuthenate(III)]: first report of relevant thioredoxin reductase inhibition for a ruthenium compound (2007), J. Med. Chem., 50, 5871-5874.
[Reyes 2008] Reyes, D.Y.; Zuber, P. Activation of transcription initiation by Spx: formation of transcription complex and identification of a Cis-acting element required for transcriptional activation (2008), Mol. Microbiol., 69, 765-779.
[Leitsch 2007] Leitsch, D.; Kolarich, D.; Wilson, I.B.; Altmann, F.; Duchene, M. Nitroimidazole action in Entamoeba histolytica: a central role for thioredoxin reductase (2007), PLoS Biol., 5, e211.
[Lu 2007] Lu, J.; Chew, E.H.; Holmgren, A. Targeting thioredoxin reductase is a basis for cancer therapy by arsenic trioxide (2007), Proc. Natl. Acad. Sci. USA, 104, 12288-12293.
[Du 2009] Du, Y.; Wu, Y.; Cao, X.; Cui, W.; Zhang, H.; Tian, W.; Ji, M.; Holmgren, A.; Zhong, L. Inhibition of mammalian thioredoxin reductase by black tea and its constituents: implications for anticancer actions (2009), Biochimie, 91, 434-444.
[Volonte 2009] Volonte, D.; Galbiati, F. Inhibition of thioredoxin reductase 1 by caveolin 1 promotes stress-induced premature senescence (2009), EMBO Rep., 10, 1334-1340.
[Eriksson 2009] Eriksson, S.E.; Prast-Nielsen, S.; Flaberg, E.; Szekely, L.; Arner, E.S. High levels of thioredoxin reductase 1 modulate drug-specific cytotoxic efficacy (2009), Free Radic. Biol. Med., 47, 1661-1671.
[Chew 2010] Chew, E.H.; Nagle, A.A.; Zhang, Y.; Scarmagnani, S.; Palaniappan, P.; Bradshaw, T.D.; Holmgren, A.; Westwell, A.D. Cinnamaldehydes inhibit thioredoxin reductase and induce Nrf2: potential candidates for cancer therapy and chemoprevention (2010), Free Radic. Biol. Med., 48, 98-111.
[Cheng 2009] Cheng, Q.; Sandalova, T.; Lindqvist, Y.; Arner, E.S. Crystal structure and catalysis of the selenoprotein thioredoxin reductase 1 (2009), J. Biol. Chem., 284, 3998-4008.
[Tibodeau 2009] Tibodeau, J.; Benson, L.; Isham, C.; Owen, W.; Bible, K. The anticancer agent chaetocin is a competitive substrate and inhibitor of thioredoxin reductase (2009), Antioxid. Redox Signal., 11, 1097-1106.
[Holmgren 2010] Holmgren, A.; Lu, J. Thioredoxin and thioredoxin reductase: current research with special reference to human disease (2010), Biochem. Biophys. Res. Commun., 396, 120-124.
[Singh 2009] Singh, D.V.; Misra, K. Curcuminoids as inhibitors of thioredoxin reductase: a receptor based pharmacophore study with distance mapping of the active site (2009), Bioinformation, 4, 187-192.
[Wagner 2010] Wagner, C.; Sudati, J.H.; Nogueira, C.W.; Rocha, J.B. In vivo and in vitro inhibition of mice thioredoxin reductase by methylmercury (2010), Biometals, 23, 1171-1177.
[Sorrentino 2011] Sorrentino, F.; Karioti, A.; Gratteri, P.; Rigobello, M.P.; Scutari, G.; Messori, L.; Bindoli, A.; Chioccioli, M.; Gabbiani, C.; Bergonzi, M.C.; Bilia, A.R. Hypericins and thioredoxin reductase: Biochemical and docking studies disclose the molecular basis for effective inhibition by naphthodianthrones (2011), Bioorg. Med. Chem., 19, 631-641.
[Vergara 2010] Vergara, E.; Casini, A.; Sorrentino, F.; Zava, O.; Cerrada, E.; Rigobello, M.P.; Bindoli, A.; Laguna, M.; Dyson, P.J. Anticancer therapeutics that target selenoenzymes: synthesis, characterization, in vitro cytotoxicity, and thioredoxin reductase inhibition of a series of gold(I) complexes containing hydrophilic phosphine ligands (2010), ChemMedChem, 5, 96-102.
[Carvalho 2011] Carvalho, C.M.; Lu, J.; Zhang, X.; Arner, E.S.; Holmgren, A. Effects of selenite and chelating agents on mammalian thioredoxin reductase inhibited by mercury: implications for treatment of mercury poisoning (2011), FASEB J., 25, 370-381.
[Myers 2009] Myers, J.M.; Myers, C.R. The effects of hexavalent chromium on thioredoxin reductase and peroxiredoxins in human bronchial epithelial cells (2009), Free Radic. Biol. Med., 47, 1477-1485.
[Prast-Nielsen 2010] Prast-Nielsen, S.; Cebula, M.; Pader, I.; Arner, E.S. Noble metal targeting of thioredoxin reductase--covalent complexes with thioredoxin and thioredoxin-related protein of 14 kDa triggered by cisplatin (2010), Free Radic. Biol. Med., 49, 1765-1778.
[Lo 2009] Lo, Y.C.; Ko, T.P.; Su, W.C.; Su, T.L.; Wang, A.H. Terpyridine-platinum(II) complexes are effective inhibitors of mammalian topoisomerases and human thioredoxin reductase 1 (2009), J. Inorg. Biochem., 103, 1082-1092.
[Yan 2009] Yan, C.; Shieh, B.; Reigan, P.; Zhang, Z.; Colucci, M.A.; Chilloux, A.; Newsome, J.J.; Siegel, D.; Chan, D.; Moody, C.J.; Ross, D. Potent activity of indolequinones against human pancreatic cancer: identification of thioredoxin reductase as a potential target (2009), Mol. Pharmacol., 76, 163-172.
[Hudson 2010] Hudson, A.L.; Sotirchos, I.M.; Davey, M.W. Substrate specificity of the mitochondrial thioredoxin reductase of the parasitic nematode Haemonchus contortus (2010), Parasitol. Res., 107, 487-493.
[Kapoor 2011] Kapoor, G.; Banyal, H. Purification and characterization of Plasmodium berghei thioredoxin reductase (2011), Asian-australas. J. Anim. Sci., 5, 145-152.
[Arias 2012] Arias, D.G.; Regner, E.L.; Iglesias, A.A.; Guerrero, S.A. Entamoeba histolytica thioredoxin reductase: molecular and functional characterization of its atypical properties (2012), Biochim. Biophys. Acta, 1820, 1859-1866.
[Rackham 2011] Rackham, O.; Shearwood, A.M.; Thyer, R.; McNamara, E.; Davies, S.M.; Callus, B.A.; Miranda-Vizuete, A.; Berners-Price, S.J.; Cheng, Q.; Arner, E.S.; Filipovska, A. Substrate and inhibitor specificities differ between human cytosolic and mitochondrial thioredoxin reductases: Implications for development of specific inhibitors (2011), Free Radic. Biol. Med., 50, 689-699.
[Seo 2010] Seo, H.J.; Lee, Y.N. Characterization of Deinococcus radiophilus thioredoxin reductase active with both NADH and NADPH (2010), J. Microbiol., 48, 637-643.
[Qin 2015] Qin, H.; Liang, W.; Xu, Z.; Ye, F.; Li, X.; Zhong, L. Mechanistic insights into the inhibitory effects of palmitoylation on cytosolic thioredoxin reductase and thioredoxin (2015), Biochimie, 110, 25-35 .
[Parrilha 2014] Parrilha, G.L.; Ferraz, K.S.; Lessa, J.A.; de Oliveira, K.N.; Rodrigues, B.L.; Ramos, J.P.; Souza-Fagundes, E.M.; Ott, I.; Beraldo, H. Metal complexes with 2-acetylpyridine-N(4)-orthochlorophenylthiosemicarbazone cytotoxicity and effect on the enzymatic activity of thioredoxin reductase and glutathione reductase (2014), Eur. J. Med. Chem., 84, 537-544 .
[Lu 2013] Lu, J.; Vlamis-Gardikas, A.; Kandasamy, K.; Zhao, R.; Gustafsson, T.; Engstrand, L.; Hoffner, S.; Engman, L.; Holmgren, A. Inhibition of bacterial thioredoxin reductase An antibiotic mechanism targeting bacteria lacking glutathione (2013), FASEB J., 27, 1394-1403 .
[Pirazzini 2013] Pirazzini, M.; Bordin, F.; Rossetto, O.; Shone, C.; Binz, T.; Montecucco, C. The thioredoxin reductase-thioredoxin system is involved in the entry of tetanus and botulinum neurotoxins in the cytosol of nerve terminals (2013), FEBS Lett., 587, 150-155 .
[Temel 2017] Temel, Y.; Kufrevioglu, Ã.; Ciftci, M. Investigation of the effects of purification and characterization of turkey (Meleagris gallopavo) liver mitochondrial thioredoxin reductase enzyme and some metal ions on enzyme activity (2017), Turk. J. Chem., 41, 48-60 .
[Ren 2018] Ren, X.; Zou, L.; Lu, J.; Holmgren, A. Selenocysteine in mammalian thioredoxin reductase and application of ebselen as a therapeutic (2018), Free Radic. Biol. Med., 127, 238-247 .
[Liao 2017] Liao, X.; Yang, F.; Li, H.; So, P.K.; Yao, Z.; Xia, W.; Sun, H. Targeting the thioredoxin reductase-thioredoxin system from Staphylococcus aureus by silver ions (2017), Inorg. Chem., 56, 14823-14830 .